XRN2 (5-3 exoribonuclease 2)
Signalling relations curated in SPIKE. Organism: Homo sapiens.

- Interacts with: HNRNPK (IP) [PMID 16713569]; TOLLIP (IP) [PMID 16713569]; PSMA3 (IP) [PMID 16713569]; EIF3L (IP) [PMID 16189514]; COMT (IP) [PMID 16189514]; DXO (IP) [PMID 16189514]; TIPARP (Y2H) [PMID 17145710]; EIF5A (IP) [PMID 16189514]; EXOSC8 (Y2H) [PMID 17145710]; SCFD1 (IP) [PMID 16189514]; LSM3 (IP) [PMID 16189514]; EEF1A1 (IP) [PMID 16189514]; DISC1 (Y2H) [PMID 17145710]; EIF6 (IP) [PMID 16189514]; MOCS3 (IP) [PMID 16189514]; EXOSC10 (Y2H) [PMID 17145710]; TARDBP (IP) [PMID 16189514]